Pathway: heme O biosynthesis
Organism: Acidothermus cellulolyticus (strain ATCC 43068 / DSM 8971 / 11B)

Class: Porphyrin-containing compound metabolism

Sub-pathway: heme O from protoheme
Step 1 of 1: Protoheme IX farnesyltransferase, gene ctaB (Acel_1128), UniProt A0LTZ0, EC 2.5.1.141
  heme b + (2E,6E)-farnesyl diphosphate + H2O = Fe(II)-heme o + diphosphate [RHEA:28070]
  Location: Cell membrane; Multi-pass membrane protein
  Evidence for the pathway: by sequence model
